Sphingosine biosynthesis
KEGG module M00099
Class: Pathway modules > Lipid metabolism > Lipid metabolism

Reaction steps:
1. Palmitoyl-CoA => 3-Dehydrosphinganine. Palmitoyl-CoA + L-Serine <=> 3-Dehydrosphinganine + CoA + CO2 (R01281, EC 2.3.1.50); catalysed by serine palmitoyltransferase (SPT, spt, K00654). Genes: human SPTLC1, SPTLC3, SPTLC2; budding yeast LCB2, LCB1; Arabidopsis SPT1, AT3G48790, LCB1, LCB2.
2. 3-Dehydrosphinganine => Sphinganine. Sphinganine + NADP+ <=> 3-Dehydrosphinganine + NADPH + H+ (R02978, EC 1.1.1.102); catalysed by 3-dehydrosphinganine reductase (KDSR, kdsr, K04708). Genes: human KDSR; budding yeast TSC10; Arabidopsis TSC10A, TSC10B.
3. Sphinganine => Dihydroceramide. Acyl-CoA + Sphinganine <=> CoA + Dihydroceramide (R06517, EC 2.3.1.24, 2.3.1.291, 2.3.1.297); catalysed by very-long-chain ceramide synthase (LAG1, LAC1, K04709), sphingoid base N-stearoyltransferase (CERS1, LASS1, K04710), sphingoid base N-palmitoyltransferase (CERS5_6, LASS5_6, K23727), very-long-chain ceramide synthase (CERS2_4, LASS2_4, K24621), very-long-chain ceramide synthase / ultra-long-chain ceramide synthase (CERS3, LASS3, K24622), very-long-chain ceramide synthase (LOH1_3, K28194), ceramide synthase (LOH2, K28195). Genes: human CERS1, CERS3, CERS6, CERS2, CERS4, CERS5; budding yeast LAG1, LAC1; Arabidopsis LAG13, AT1G26200, LAG1, LOH2.
4. Dihydroceramide => N-Acylsphingosine. Dihydroceramide + 2 Ferrocytochrome b5 + Oxygen + 2 H+ <=> N-Acylsphingosine + 2 Ferricytochrome b5 + 2 H2O (R06519, EC 1.14.19.17); catalysed by sphingolipid 4-desaturase/C4-monooxygenase (DEGS, K04712). Genes: human DEGS2, DEGS1; Arabidopsis DES-1-LIKE.
5. N-Acylsphingosine => Sphingosine. N-Acylsphingosine + H2O <=> Fatty acid + Sphingosine (R01494, EC 3.5.1.23); catalysed by alkaline ceramidase (ACER1_2, ASAH3, K01441), acid ceramidase (ASAH1, K12348), neutral ceramidase (ASAH2, K12349). Genes: human ACER1, ACER2, ASAH1, ASAH2; Arabidopsis AT1G07380, AT2G38010, AT5G58980.

Required orthologs, block by block:
1. serine palmitoyltransferase (SPT, spt, K00654)
2. 3-dehydrosphinganine reductase (KDSR, kdsr, K04708)
3. very-long-chain ceramide synthase (LAG1, LAC1, K04709) or sphingoid base N-stearoyltransferase (CERS1, LASS1, K04710) or very-long-chain ceramide synthase (CERS2_4, LASS2_4, K24621) or very-long-chain ceramide synthase / ultra-long-chain ceramide synthase (CERS3, LASS3, K24622) or sphingoid base N-palmitoyltransferase (CERS5_6, LASS5_6, K23727) or ceramide synthase (LOH2, K28195) or very-long-chain ceramide synthase (LOH1_3, K28194)
4. sphingolipid 4-desaturase/C4-monooxygenase (DEGS, K04712)
5. alkaline ceramidase (ACER1_2, ASAH3, K01441) or acid ceramidase (ASAH1, K12348) or neutral ceramidase (ASAH2, K12349)

Logical definition:
K00654 K04708 (K04709,K04710,K24621,K24622,K23727,K28195,K28194) K04712 (K01441,K12348,K12349)

Organisms with the complete set:
* 1103 genomes: Animals 806, Plants 165, Fungi 114, Other 17, Protists 1
* Including Homo sapiens (human), Mus musculus (house mouse), Drosophila melanogaster (fruit fly), Caenorhabditis elegans (nematode), Arabidopsis thaliana (thale cress)

Pathways:
* Sphingolipid metabolism (map00600)
* Metabolic pathways (map01100)
